Organism: Mus musculus
Source: iPTMnet
Note: the organism is that of the substrates

Substrates (phosphorylation sites) (2):
- Prkaa1 (protein kinase, AMP-activated, alpha 1 catalytic subunit): T183 (UniProt); PMID 15980064
- Prkaa2 (protein kinase, AMP-activated, alpha 2 catalytic subunit): T172 (UniProt); PMID 15980064

Enzyme: CaMKK2
